Organism: Zymomonas mobilis subsp. pomaceae (strain ATCC 29192 / DSM 22645 / JCM 10191 / CCUG 17912 / NBRC 13757 / NCIMB 11200 / NRRL B-4491 / Barker I)

Sub-pathway: L-tryptophan from chorismate
Step 3 of 5: N-(5'-phosphoribosyl)anthranilate isomerase, gene trpF (Zymop_0633), UniProt Q9S3U4, EC 5.3.1.24
  N-(5-phospho-beta-D-ribosyl)anthranilate = 1-(2-carboxyphenylamino)-1-deoxy-D-ribulose 5-phosphate [RHEA:21540]
  Evidence for the pathway: by sequence model
Step 4 of 5: Indole-3-glycerol phosphate synthase, gene trpC (Zymop_0671), UniProt Q9XBM3, EC 4.1.1.48
  1-(2-carboxyphenylamino)-1-deoxy-D-ribulose 5-phosphate + H(+) = (1S,2R)-1-C-(indol-3-yl)glycerol 3-phosphate + CO2 + H2O [RHEA:23476]

Pathway: L-tryptophan biosynthesis (amino-acid biosynthesis) in Zymomonas mobilis subsp. pomaceae (strain ATCC 29192 / DSM 22645 / JCM 10191 / CCUG 17912 / NBRC 13757 / NCIMB 11200 / NRRL B-4491 / Barker I).
